EC 3.1.4.46, glycerophosphodiester phosphodiesterase (SABIO-RK enzyme)
Other names: glycerophosphodiester glycerophosphohydrolase; gene hpd protein; glycerophosphoryl diester phosphodiesterase; IgD-binding protein D
Class: Hydrolases > Acting on ester bonds > Phosphoric diester hydrolases

Reactions measured:
- H2O + Glycerophosphodiester <-> sn-Glycerol 3-phosphate + Alcohol
- H2O + sn-Glycero 3-phosphoethanolamine <-> sn-Glycerol 3-phosphate + Ethanolamine
- H2O + sn-Glycero-3-phosphocholine <-> sn-Glycerol 3-phosphate + Choline
- H2O + Glycerophosphoglycerol <-> sn-Glycerol 3-phosphate + Glycerol
- 2 H2O + Bis(glycerophospho)-glycerol <-> 2 sn-Glycerol 3-phosphate + Glycerol
- H2O + Cyclic sn-2,3-phosphoglycerol <-> sn-Glycerol 3-phosphate